Ganglioside GalGal-GD1b(d20:1(4E))

SwissLipids class SLM:000758455.
Synonyms: alpha-D-galactosyl-(1->3)-alpha-D-galactosyl-(1->3)-beta-D-galactosyl-(1->3)-N-acetyl-beta-D-galactosaminyl-(1->4)-[N-acetyl-alpha-neuraminosyl-(2->8)-N-acetyl-alpha-neuraminosyl-(2->3)]-beta-D-galactosyl-(1->4)-beta-D-glucosyl-(1<->1')-ceramide(d20:1(4E))(2-)
Parent class: alpha-D-galactosyl-(1->3)-alpha-D-galactosyl-(1->3)-beta-D-galactosyl-(1->3)-N-acetyl-beta-D-galactosaminyl-(1->4)-[N-acetyl-alpha-neuraminosyl-(2->8)-N-acetyl-alpha-neuraminosyl-(2->3)]-beta-D-galactosyl-(1->4)-beta-D-glucosyl-(11')-ceramide(2-) 
Formula: C81H135N4O49R
SMILES: [C@@]1(O[C@]([C@@H]([C@H](C1)O)NC(C)=O)([C@@H]([C@@H](CO)O)O)[H])(C([O-])=O)O[C@@H]([C@H]([C@@]2(O[C@](O[C@H]3[C@H]([C@H](O[C@H]([C@@H]3O)O[C@@H]4[C@H](O[C@@H](OC[C@@H]([C@@H](/C=C/CCCCCCCCCCCCCCC)O)NC(=O)*)[C@@H]([C@H]4O)O)CO)CO)O[C@H]5[C@@H]([C@H]([C@@H](O)[C@H](O5)CO)O[C@@H]6O[C@@H]([C@@H]([C@@H]([C@H]6O)O[C@H]7O[C@@H]([C@@H]([C@@H]([C@H]7O)O[C@H]8O[C@@H]([C@@H]([C@@H]([C@H]8O)O)O)CO)O)CO)O)CO)NC(C)=O)(C[C@H](O)[C@H]2NC(=O)C)C([O-])=O)[H])O)CO
ChEBI: CHEBI:141791
Lipid structures in the class: 85